Type: protein
Organism: Homo sapiens

Targets:
- [this protein] down-regulates RBPJ by binding. PMID 16682003
- [this protein] represses the expression of MEF2C by transcriptional regulation (indirect). PMID 19917614
- [this protein] represses the expression of MYOG by transcriptional regulation (indirect). PMID 19917614

Regulator: HEY1
Identifier: Q9Y5J3
Protein name: Hairy/enhancer-of-split related with YRPW motif protein 1